Target: Kv1.5
Class: voltage-gated ion channel
Family: Voltage-gated potassium channels (Kv)
Genes: human KCNA5; mouse Kcna5; rat Kcna5

Ligands:
- Approved drug: bupivacaine (channel blocker; pKd 5.4; human; PMID 9400387)
- Approved drug: diltiazem (channel blocker, pore blocker; pKd 3.9; human; PMID 7517498)
- Approved drug: fampridine (channel blocker; pIC50 4.3; PMID 8508531)
- Approved drug: fampridine (channel blocker, pore blocker; pKd 3.6; human; PMID 7517498)
- Approved drug: flecainide (channel blocker; pKd 4.0; human; PMID 7517498)
- Approved drug: nifedipine (channel blocker; pKd 4.1; human; PMID 7517498)
- Approved drug: propafenone (channel blocker; pIC50 4.4; human; PMID 9846634)
- Approved drug: quinidine (channel blocker; pKd 5.2; human; PMID 1538710)
- Approved drug: dronedarone (inhibitor, inhibition; pIC50 5.6; human; PMID 24824064)
- DPO-1 (channel blocker; pIC50 7.3; human; PMID 20304642)
- S9947 (channel blocker; pIC50 6.4; human; PMID 12382079, 11692231)
- clofilium (channel blocker; pIC50 6.9; human; PMID 7838129)
- resiniferatoxin (channel blocker; pKd 4.6; human; PMID 7517498)